A KEGG ortholog group

[Reactions catalysed]
Carbon disulfide + H2O <=> Carbonyl sulfide + Hydrogen sulfide (R10534)
Carbonyl sulfide + H2O <=> CO2 + Hydrogen sulfide (R10535)
Carbon disulfide + 2 H2O <=> CO2 + 2 Hydrogen sulfide (R10538)

[Functional classification]
KEGG Orthology (KO) > Not Included in Pathway or Brite > Unclassified: metabolism > Enzymes with EC numbers
Enzymes > 3. Hydrolases > 3.13  Acting on carbon-sulfur bonds > 3.13.1  Acting on carbon-sulfur bonds > 3.13.1.5  this ortholog

This ortholog is carbon disulfide hydrolase.
KEGG ortholog K20499
Symbol: csh
EC: 3.13.1.5

[Cross-references]
COG: COG0288

[References]
Smeulders MJ et al. Evolution of a new enzyme for carbon disulphide conversion by an acidothermophilic archaeon. Nature 478:412-6 (2011) doi:10.1038/nature10464
